MNXR205072: reaction in the MetaNetX namespace

Reaction: diphosphate + (11Z,14Z)-eicosadienoyl-CoA + H(+) + AMP = 11(Z),14(Z)-Eicosadienoic acid + ATP + CoA
Mass and charge balanced.
Compounds:
- diphosphate (MNXM11; chebi:33019), HO7P2, charge -3, SMILES [H]OP(=O)([O-])OP(=O)([O-])[O-]
- (11Z,14Z)-eicosadienoyl-CoA (MNXM1371294; chebi:76410), C41H66N7O17P3S, charge -4, SMILES CCCCC/C=C\C/C=C\CCCCCCCCCC(=O)SCCNC(=O)CCNC(=O)[C@H](O)C(C)(C)COP(=O)([O-])OP(=O)([O-])OC[C@H]1O[C@@H](N2C=NC3=C2N=CN=C3N)[C@H](O)[C@@H]1OP(=O)([O-])[O-]
- H(+) (MNXM1; mnx:PROTON), H, charge 1, SMILES [H+]
- AMP (MNXM728294; chebi:456215), C10H12N5O7P, charge -2, SMILES NC1=NC=NC2=C1N=CN2[C@@H]1O[C@H](COP(=O)([O-])[O-])[C@@H](O)[C@H]1O
- 11(Z),14(Z)-Eicosadienoic acid (MNXM1364272; chebi:194379), C20H36O2, charge 0, SMILES CCCCC/C=C/C/C=C/CCCCCCCCCC(=O)O
- ATP (MNXM3; chebi:30616), C10H12N5O13P3, charge -4, SMILES NC1=NC=NC2=C1N=CN2[C@@H]1O[C@H](COP(=O)([O-])OP(=O)([O-])OP(=O)([O-])[O-])[C@@H](O)[C@H]1O
- CoA (MNXM727276; chebi:57287), C21H32N7O16P3S, charge -4, SMILES CC(C)(COP(=O)([O-])OP(=O)([O-])OC[C@H]1O[C@@H](N2C=NC3=C2N=CN=C3N)[C@H](O)[C@@H]1OP(=O)([O-])[O-])[C@@H](O)C(=O)NCCC(=O)NCCS

The same reaction in each source database:
- VMH HMR_0429: ATP + Coenzyme A + Eicosadienoic acid => AMP + Diphosphate + cis,cis-11,14-eicosadienoyl-CoA
- VMH HMR_3002: ATP + Coenzyme A + Eicosadienoic acid => AMP + Diphosphate + cis,cis-11,14-eicosadienoyl-CoA
